EC 1.1.1.12, L-arabinitol 4-dehydrogenase (SABIO-RK enzyme)
Other names: L-arabinitol:NAD+ 4-oxidoreductase (L-xylulose-forming); pentitol-DPN dehydrogenase; L-arabitol dehydrogenase
Class: Oxidoreductases > Acting on the CH-OH group of donors > With NAD(+) or NADP(+) as acceptor

Reactions measured:
- NAD+ + L-Iditol <-> NADH + H+ + L-Sorbose
- NAD+ + D-Sorbitol <-> NADH + H+ + D-Fructose
- NAD+ + L-Arabitol <-> NADH + H+ + L-Xylulose
- NAD+ + D-Allitol <-> NADH + H+ + D-Psicose
- NADH + H+ + D-Sorbose <-> NAD+ + L-Sorbitol
- NAD+ + D-Talitol <-> NADH + H+ + D-Arabino-3-hexulose
- NADH + H+ + L-Xylo-3-hexulose <-> NAD+ + Galactitol
- NAD+ + L-Mannitol <-> NADH + H+ + L-Fructose
- NADH + H+ + L-Tagatose <-> NAD+ + L-Talitol